2-mercaptoacetate
Rattus norvegicus, Comparative Toxicogenomics Database, MeSH C017487

2-mercaptoacetate results in increased expression of mRNA:
- Galr1 (PMID 9858361)
- Pmch (PMID 10683841)

2-mercaptoacetate results in decreased expression of mRNA:
- Gal (PMID 9729239)

2-mercaptoacetate results in decreased expression of protein:
- Gal (PMID 9729239)

Interactions in context:
- OPRD1 exon affects the susceptibility to 2-mercaptoacetate (PMID 10802031)
- OPRK1 exon affects the susceptibility to 2-mercaptoacetate (PMID 10802031)
- OPRL1 exon affects the susceptibility to 2-mercaptoacetate (PMID 10802031)
- OPRM1 exon affects the susceptibility to 2-mercaptoacetate (PMID 10802031)
